Il20ra: innate immunity interactions
Curated in InnateDB. Organism: Mus musculus.

Il20ra interacts with Tal1 (physical association; Il20ra dna). chromatin immunoprecipitation assay, hematopoietic progenitor cell, hematopoietic cell line, PMID 19346495